Pathway: isopentenyl diphosphate biosynthesis via DXP pathway
Organism: Blochmanniella floridana

Class: Isoprenoid biosynthesis

Sub-pathway: isopentenyl diphosphate from 1-deoxy-D-xylulose 5-phosphate
Step 1 of 6: 1-deoxy-D-xylulose 5-phosphate reductoisomerase, gene dxr (Bfl275), UniProt Q7VRE2, EC 1.1.1.267
  1-deoxy-D-xylulose 5-phosphate + NADPH + H(+) => 2-C-methyl-D-erythritol 4-phosphate + NADP(+) [RHEA:13717]
  Cofactors: Mg(2+), Mn(2+)
  Function: Catalyzes the NADPH-dependent rearrangement and reduction of 1-deoxy-D-xylulose-5-phosphate (DXP) to 2-C-methyl-D-erythritol 4-phosphate (MEP).
  Evidence for the pathway: by sequence model
